A biosynthetic gene cluster
Organism: Streptomyces candidus (NCBI taxon 67283)
Biosynthetic class: other
Locus: MN305320.1, positions 67514-90882. Evidence linking the locus to the compound: Enzymatic assays
Annotation: completeness unknown, quality questionable, entry retired (Duplicate of BGC0001985).

Genes, in cluster order
QER90992.1 (476 aa, - strand): pyfT. predicted role: biosynthetic, additional
QER90993.1 (220 aa, + strand): pyfS. predicted role: biosynthetic, additional
QER90994.1 (118 aa, + strand): pyfR. predicted role: biosynthetic, additional; domains MannoseP_isomer
QER90995.1 (334 aa, - strand): pyfQ
QER90996.1 (345 aa, - strand): pyfP
QER90997.1 (540 aa, - strand): pyfO. predicted role: biosynthetic, additional
QER90998.1 (310 aa, + strand): pyfN
QER90999.1 (444 aa, + strand): pyfM. predicted role: biosynthetic, additional
QER91000.1 (258 aa, + strand): pyfL
QER91001.1 (351 aa, - strand): pyfK. predicted role: biosynthetic, additional
QER91002.1 (413 aa, + strand): pyfJ. predicted role: biosynthetic, additional; domains ATP-grasp
QER91003.1 (400 aa, + strand): pyfI
QER91004.1 (437 aa, + strand): pyfH. predicted role: biosynthetic, additional
QER91005.1 (668 aa, + strand): pyfG. predicted role: biosynthetic, additional; domains MannoseP_isomer
QER91006.1 (250 aa, + strand): pyfF
QER91007.1 (233 aa, + strand): pyfE. predicted role: biosynthetic, additional; domain order PKS_KR
QER91008.1 (260 aa, + strand): pyfD. predicted role: biosynthetic, additional
QER91009.1 (284 aa, + strand): pyfC
QER91010.1 (407 aa, + strand): pyfB
QER91011.1 (387 aa, - strand): pyfA

References: PMID 31518483, doi:10.1002/anie.201910356

This cluster makes pyrazofurin (MIBiG BGC0002292).

Compounds
pyrazofurin: SMILES NC(=O)C1=C(O)C([C@@H]2O[C@H](CO)[C@@H](O)[C@H]2O)=N[NH]1; database ids pubchem:135413551, chembl:CHEMBL2105330, chemspider:10570780, npatlas:NPA033439

See also: BGC0001985